MNXR143252: Murein polymerizing transglycosylase

Reaction: 2 undecaprenyl diphosphate (MNXM1364680) + Two linked disacharide pentapeptide murein units (uncrosslinked, middle of chain) (MNXM741014) = 4 H(+) (MNXM1) + 2 Undecaprenyl-diphospho-N-acetylmuramoyl-(N-acetylglucosamine)-L-ala-D-glu-meso-2,6-diaminopimeloyl-D-ala-D-ala (MNXM739668)
Mass and charge balanced.
Compounds:
- undecaprenyl diphosphate (MNXM1364680; chebi:53042), C55H92O7P2, charge 0, SMILES CC(C)=CCCC(C)=CCCC(C)=CCCC(C)=CCCC(C)=CCCC(C)=CCCC(C)=CCCC(C)=CCCC(C)=CCCC(C)=CCCC(C)=CCOP(=O)(O)OP(=O)(O)O
- Two linked disacharide pentapeptide murein units (uncrosslinked, middle of chain) (MNXM741014; biggM:murein5p5p), C80H124N16O42, charge -4, SMILES CC(=O)NC1=COC(CO)C(OC2OC(CO)C(OC3OC(CO)C(OC4OC(CO)C(O)C(O)C4NC(C)=O)C(OC(C)C(=O)NC(C)C(=O)NC(CCC(=O)[O-])C(=O)NC(CCCC([NH3+])C(=O)[O-])C(=O)NC(C)C(=O)NC(C)C(=O)[O-])C3NC(C)=O)C(O)C2NC(C)=O)C1OC(C)C(=O)NC(C)C(=O)NC(CCC(=O)[O-])C(=O)NC(CCCC([NH3+])C(=O)[O-])C(=O)NC(C)C(=O)NC(C)C(=O)[O-]
- H(+) (MNXM1; mnx:PROTON), H, charge 1, SMILES [H+]
- Undecaprenyl-diphospho-N-acetylmuramoyl-(N-acetylglucosamine)-L-ala-D-glu-meso-2,6-diaminopimeloyl-D-ala-D-ala (MNXM739668; biggM:uaagmda), C95H152N8O28P2, charge -4, SMILES CC(=O)NC1C(OC2C(CO)OC(OP(=O)([O-])OP(=O)([O-])OCC=C(C)CCC=C(C)CCC=C(C)CCC=C(C)CCC=C(C)CCC=C(C)CCC=C(C)CCC=C(C)CCC=C(C)CCC=C(C)CCC=C(C)C)C(NC(C)=O)C2OC(C)C(=O)NC(C)C(=O)NC(CCC(=O)[O-])C(=O)NC(CCCC([NH3+])C(=O)[O-])C(=O)NC(C)C(=O)NC(C)C(=O)[O-])OC(CO)C(O)C1O

The same reaction in each source database:
- BiGG MPTGex (Murein polymerizing transglycosylase): 2 H+ + Two linked disacharide pentapeptide murein units (uncrosslinked, middle of chain) + 2 Undecaprenyl diphosphate = 2 Undecaprenyl-diphospho-N-acetylmuramoyl-(N-acetylglucosamine)-L-ala-D-glu-meso-2,6-diaminopimeloyl-D-ala-D-ala
